Pyruvate fermentation to lactate in Sceloporus woodi (Florida scrub lizard)

Class: Fermentation

Sub-pathway: (S)-lactate from pyruvate
Step 1 of 1: L-lactate dehydrogenase A chain, gene LDHA, UniProt P79912, EC 1.1.1.27
  (S)-lactate + NAD(+) <=> pyruvate + NADH + H(+) [RHEA:23444]
  Location: Cytoplasm
  Evidence for the pathway: by similarity
Step 1 of 1: L-lactate dehydrogenase B chain, gene LDHB, UniProt P79913, EC 1.1.1.27
  (S)-lactate + NAD(+) <=> pyruvate + NADH + H(+) [RHEA:23444]
  Location: Cytoplasm
  Evidence for the pathway: by similarity
